One subsystem of Curated model of A. baumannii ATCC 19606 (BioModels MODEL2406250008), a genome-scale metabolic model of Acinetobacter baumannii ATCC 19606 = CIP 70.34 = JCM 6841: 1 reaction and 1 gene.

1. Phosphatidylcholine + H2O REVERSIBLE_RXN_SIGN 1-Acyl-sn-glycero-3-phosphocholine + (9Z,12Z,15Z)-Octadecatrienoic acid Phosphatidylcholine + H2O, EC 3.1.1.4
   H2O + Phosphatidylcholine <=> 1-Acyl-sn-glycero-3-phosphocholine + (9Z,12Z,15Z)-Octadecatrienoic acid  (cytoplasm)
   Genes: PROKKA_02383

Subsystem: alpha-Linolenic acid metabolism